L10_leader regulon
Bacillus amyloliquefaciens FZB42, RegPrecise 3

Biological process: Ribosome biogenesis
Regulator family: RF00557
Regulog: L10_leader - Bacillales
Regulator type: RNA regulatory element
Size: 2 genes in 1 operons
Method: comparative genomics reconstruction; positions are relative to the first gene's start codon

Regulated operons:
Operon rplJ-rplL
  Element: ATAATATGTCATTTA... at -205 (score 94.1)
  rplJ (RBAM_001290): 50S ribosomal protein L10
  rplL (RBAM_001300): LSU ribosomal protein L7/L12 (P1/P2)
